C1b-C1c:*-C6a:C8y+C8y-C8y+C8y
KEGG reaction class RC01344 (atom-type changes at the reaction centre, the different atoms and the matched atoms)

Substrate-product pairs
  Bis(4'-chlorophenyl)acetate / Bis(4'-chlorophenyl)methane

Reactions
  Bis(4'-chlorophenyl)methane + CO2 <=> Bis(4'-chlorophenyl)acetate (R05376)
